Curated chemical-gene interactions, Comparative Toxicogenomics Database
Organism: Homo sapiens

The compound results in increased expression of mRNA:
- CYP1A1, CYP1A2, CYP1B1 (PMID 28571685)
- NR1I2 (PMID 32092453)

The compound results in decreased expression of mRNA:
- CYP2A6, CYP2E1, CYP3A4, NR1I2 (PMID 28571685)

The compound metabolite results in increased expression of mRNA:
- CYP1A1, CYP2F1 (PMID 20187624)

The compound results in increased expression of protein:
- CYP1A1, CYP1A2 (PMID 31201936)

The compound results in increased cleavage of protein:
- PARP1 (PMID 19700606)

Interactions in context:
- [alpha-naphthoflavone binds to and results in decreased activity of AHR protein] inhibits the reaction [the compound results in increased expression of CYP1A1 mRNA] (PMID 20187624)
- [alpha-naphthoflavone binds to and results in decreased activity of AHR protein] inhibits the reaction [the compound results in increased expression of CYP2F1 mRNA] (PMID 20187624)
- 1-aminobenzotriazole inhibits the reaction [the compound results in increased expression of CYP1A1 mRNA] (PMID 20187624)
- Cycloheximide promotes the reaction [the compound results in increased expression of CYP1A1 mRNA] (PMID 20187624)
- CYP1A1 protein results in increased metabolism of and results in increased activity of the compound (PMID 20795680)
- CYP1A1 protein results in increased metabolism of the compound (PMID 20187624)
- [CYP1A1 protein results in increased metabolism of the compound] which results in increased chemical synthesis of 3-methyleneindolenine (PMID 20187624)
- Dactinomycin inhibits the reaction [the compound results in increased expression of CYP1A1 mRNA] (PMID 20187624)
- the compound inhibits the reaction [Tetrachlorodibenzodioxin results in increased activity of CYP1A1 protein] (PMID 31201936)
- CYP2A13 protein results in increased metabolism of and results in increased activity of the compound (PMID 20795680)
- CYP2A13 protein results in increased metabolism of the compound (PMID 20187624)
- [CYP2A13 protein results in increased metabolism of the compound] which results in increased chemical synthesis of 3-methyleneindolenine (PMID 20187624)
- [Methoxsalen results in decreased activity of CYP2A13 protein] which results in decreased susceptibility to the compound (PMID 20795680)
- 1-aminobenzotriazole inhibits the reaction [the compound results in increased expression of CYP2F1 mRNA] (PMID 20187624)
- Cycloheximide inhibits the reaction [the compound results in increased expression of CYP2F1 mRNA] (PMID 20187624)
- CYP2F1 protein results in increased metabolism of and results in increased activity of the compound (PMID 20795680)
- CYP2F1 protein results in increased metabolism of the compound (PMID 20187624)
- [CYP2F1 protein results in increased metabolism of the compound] which results in increased chemical synthesis of 3-methyleneindolenine (PMID 20187624)
- Dactinomycin inhibits the reaction [the compound results in increased expression of CYP2F1 mRNA] (PMID 20187624)
- the compound inhibits the reaction [Rifampin results in increased expression of CYP3A4 mRNA] (PMID 28571685)
- the compound inhibits the reaction [Rifampin results in increased expression of CYP3A4 protein] (PMID 28571685)
- CYP4B1 protein results in increased metabolism of the compound (PMID 20187624)
- [CYP4B1 protein results in increased metabolism of the compound] which results in increased chemical synthesis of 3-methyleneindolenine (PMID 20187624)
- the compound results in increased phosphorylation of and affects the localization of TP53 protein (PMID 19700606)

Compound: Skatole (MeSH D012862)
